LRPPRC: innate immunity interactions
Curated in InnateDB. Organism: Homo sapiens.

ADRB2 interacts with LRPPRC (physical association). coimmunoprecipitation, epithelial cell, embryonic kidney cell line, PMID 23798571; affinity chromatography technology, PMID 23798571
EZH2 interacts with LRPPRC (physical association). anti bait coimmunoprecipitation, epithelial cell, prostate gland, PMID 24457600; affinity chromatography technology, PMID 24457600